PBX4: innate immunity interactions
Curated in InnateDB. Organism: Homo sapiens.

PBX4 interacts with EGR1 (physical association; PBX4 dna). chromatin immunoprecipitation assay, lymphocyte, chronic myeloid leukemia cell line, PMID 20690147